Organism: Homo sapiens

Regulation collected from pathway and interaction resources:
- AR (Androgen receptor) regulates transcription of [this gene product] [HTRIdb; PMID 20610535]

Intercellular roles and location: intracellular, transmembrane

Target: PEAK3
Identifier: Q6ZS72
Protein name: Protein PEAK3